One subsystem of Rienksma2014 - Genome-scale constraint-based metabolic model of M.tuberculosis (BioModels MODEL1411110000), a genome-scale metabolic model of Mycobacterium tuberculosis: 2 reactions and 2 genes.

reaction | equation | compartment | EC | gene rule | PMID
R01976 | NADP+ + (S)-3-Hydroxybutanoyl-CoA <=> H+ + NADPH + Acetoacetyl-CoA | cytoplasm | 1.1.1.157 | Rv0468 or Rv1715 | -
R01360 | (S)-3-Hydroxy-3-methylglutaryl-CoA => Acetyl-CoA + Acetoacetate | cytoplasm | 4.1.3.4 | - | -

Subsystem: Butanoate metabolism